Lipoprotein biosynthesis (diacylglyceryl transfer) in Staphylococcus aureus

Class: Protein modification

Member: Phosphatidylglycerol--prolipoprotein diacylglyceryl transferase, gene lgt, UniProt P60963, EC 2.5.1.145
  L-cysteinyl-[prolipoprotein] + a 1,2-diacyl-sn-glycero-3-phospho-(1'-sn-glycerol) = an S-1,2-diacyl-sn-glyceryl-L-cysteinyl-[prolipoprotein] + sn-glycerol 1-phosphate + H(+) [RHEA:56712]
  Location: Cell membrane; Multi-pass membrane protein
  Function: Catalyzes the transfer of the diacylglyceryl group from phosphatidylglycerol to the sulfhydryl group of the N-terminal cysteine of a prolipoprotein, the first step in the formation of mature lipoproteins.
  Evidence for the pathway: by sequence model
